Organism: Escherichia coli str. K-12 substr. MG1655
Source: RegPrecise 3
Regulator type: Transcription factor
Regulation mode: repressor
Size: 7 genes in 5 operons
Method: comparative genomics reconstruction; positions are relative to the first gene's start codon

Regulated operons:
- znuC-znuB. Site: GAAGTGTGATATTATAACATTTC at -49 (score 6.5). Genes: znuC (b1858): high-affinity zinc ABC transporter, ATP-binding protein; znuB (b1859): high-affinity zinc ABC transporter, membrane component.
- znuA. Site: GAAATGTTATAATATCACACTTC at -52 (score 6.5). Genes: znuA (b1857): high-affinity zinc ABC transporter, substrate-binding protein.
- rpmE2-rpmJ2. Site: TTATGGTTATGTTATAACATAAC at -34 (score 5.6). Genes: rpmE2 (b0296): 50S ribosomal protein L31 paralog; rpmJ2 (b4506): 50S ribosomal protein L36 paralog.
- zinT. Site: TATATGTTACAATATAACATTAC at -56 (score 6.3). Genes: zinT (b1973): zinc-binding protein.
- pliG. Site: GGATTGTTATATTATAACAGTTC at -53 (score 6.3). Genes: pliG (b1178): periplasmic lysozme inhibitor of g-type lysozyme.

Regulon: Zur regulon
Biological process: Zinc homeostasis
Effector: Zinc ion, (Zn2+)
Regulator family: FUR
Regulator locus tag: b4046
Regulog: Zur - Enterobacteriales
